MicroRNA for targeting cancer growth and vascularization in glioblastoma
Organism: Homo sapiens. WikiPathways WP3593.
Classified as: glioma pathway; disease pathway; glioblastoma; cancer pathway; microRNA pathway

miR-148a and miR-31 target the factor inhibiting hypoxia (FIH1) to promote downstream HIF1α and Notch signaling

How the pathway is wired (the order is not curated; it follows the arrows of the diagram):
1. (MIR31, MIR148A) -| HIF1AN
2. HIF1AN -| NICD (HIF1A)
3. HIF1AN -| HIF1A
4. NICD (HIF1A) drives transcription or translation of (HES1, HEY1)
5. (HES1, HEY1) -> Tumor growth Stem cell maintenance Abnormal angiogenesis
6. HIF1A drives transcription or translation of (VEGFA, VEGFB, VEGFC)
7. (VEGFA, VEGFB, VEGFC) -> Tumor growth Stem cell maintenance Abnormal angiogenesis

Members (9): HES1, MIR31, VEGFA, HIF1AN, MIR148A, HEY1, HIF1A, VEGFB, VEGFC

Diagram labels: Notch intracellular domain
References:
- Wong HK et al. (2015) The Cancer Genome Atlas Analysis Predicts MicroRNA for Targeting Cancer Growth and Vascularization in Glioblastoma. Mol Ther. PMID 25903473